Organism: Arabidopsis thaliana
Source: PlantGSEA

Genes (143):
2-Cys Prx B, AGT, ALB1, ALB3, AOR, AT-IE, AT1G14345, AT1G16080, AT1G18060, AT1G21500, AT1G29070, AT1G31660, AT1G32160, AT1G32220, AT1G42440, AT1G51400, AT1G52510, AT1G54500, AT1G63660, AT1G65230, AT1G67700, AT1G71500, AT1G75460, AT1G80750, AT2G04039,
AT2G10940, AT2G19540, AT2G20060, AT2G21960, AT2G29290, AT2G34460, AT3G05060, AT3G06530, AT3G11630, AT3G13940, AT3G15460, AT3G19800, AT3G21540, AT3G22210, AT3G23620, AT3G29185, AT3G47650, AT3G50685, AT3G61080, AT3G61870, AT4G01310, AT4G15770, AT4G17560, AT4G25730, AT4G39040,
AT5G07020, AT5G08180, AT5G14520, AT5G14910, AT5G15750, AT5G16030, AT5G19300, AT5G19940, AT5G27290, AT5G35170, AT5G48790, AT5G51110, AT5G52970, AT5G60990, ATKRS-1, CAO, CH1, CHLI2, CP12-1, CPN60A, CXIP1, DEG1, ECHID, EDA25, EIF2,
EIF3E, emb1473, emb2184, emb2394, EMB3105, EMB3113, EMB3126, FIB2, FNR2, FUG1, G4, GDCH, GER1, GGT1, GLU1, GPX1, GRP23, GS2, GUN4, GUN5, HCF101, HD2B, HEME1, La1, LHCB2.3,
LHCB4.2, LIL3:1, LIL3:2, NdhN, NdhO, NOXY38, NTRC, NUC-L1, PAB4, PBCP, petB, PNM1, PnsB2, PnsB3, PnsB4, PnsL1, POR C, PPD6, PRPL35, PRPS20, PRXQ, PSAE-2, PSRP2, PSRP3/1, PTAC4,
PWP2, RBL, RPL15, RPL21C, RPL24, RPL27, RPS1, RPS17, SBPASE, SHM1, STRS2, THI1, THM1, TIM10, TIM44-2, TOM6, TRXF2, VAR2

Set: ATIAS_0.3NETWORK_CLUSTER_3
Enriched GO terms: plastid; ribosome  from  Atias et al. BMC Syst Biol. 2009; 3: 86
Collection: other
